Igfbp4
Organism: Mus musculus
Protein name: Insulin-like growth factor-binding protein 4

Receptors in cell-cell communication lists:
1. Fzd8 (Frizzled-8): listed by Baccin 2020, Cain 2020, ConnectomeDB2025, LIANA mouse consensus, OmniPath ligrecextra, Skelly 2018; secreted ligand; curators' verdict: not expressed; PMID 18528331
2. Lrp6 (Low-density lipoprotein receptor-related protein 6): listed by Baccin 2020, Cain 2020, CellTalkDB, ConnectomeDB2025, LIANA mouse consensus, Skelly 2018; secreted ligand; curators' verdict: correct; PMID 18528331
3. A0A0N4SUL9: listed by OmniPath ligrecextra; PMID 18528331
4. Igf1 (Insulin-like growth factor 1): listed by OmniPath ligrecextra; inhibition; PMID 15642270, 9722589, 10407151, 7683646, 16924115
5. Igf2 (Insulin-like growth factor 2): listed by OmniPath ligrecextra; inhibition; PMID 9722589, 10407151, 37398436, 16189514, 33961781
6. Igfl (Insulin growth factor-like family member): listed by OmniPath ligrecextra; inhibition
7. Q8BQD1: listed by OmniPath ligrecextra; inhibition
8. Wnt1 (Proto-oncogene Wnt-1): listed by OmniPath ligrecextra; inhibition
9. Wnt10a (Protein Wnt-10a): listed by OmniPath ligrecextra; inhibition
10. Wnt10b (Protein Wnt-10b): listed by OmniPath ligrecextra; inhibition
11. Wnt16 (Protein Wnt-16): listed by OmniPath ligrecextra; inhibition
12. Wnt2 (Protein Wnt-2): listed by OmniPath ligrecextra; inhibition
13. Wnt2b (Protein Wnt-2b): listed by OmniPath ligrecextra; inhibition
14. Wnt3 (Proto-oncogene Wnt-3): listed by OmniPath ligrecextra; inhibition
15. Wnt3a (Protein Wnt-3a): listed by OmniPath ligrecextra; inhibition
16. Wnt4 (Protein Wnt-4): listed by OmniPath ligrecextra; inhibition
17. Wnt6 (Protein Wnt-6): listed by OmniPath ligrecextra; inhibition
18. Wnt7a (Protein Wnt-7a): listed by OmniPath ligrecextra; inhibition
19. Wnt7b (Protein Wnt-7b): listed by OmniPath ligrecextra; inhibition
20. Wnt8a (Protein Wnt-8a): listed by OmniPath ligrecextra; inhibition
21. Wnt9a (Protein Wnt-9a): listed by OmniPath ligrecextra; inhibition
22. Wnt9b (Protein Wnt-9b): listed by OmniPath ligrecextra; inhibition